Organism: Homo sapiens
Source: miRTarBase
Content: experimentally tested microRNA to target interactions; genes are those of the organism named

Repressed targets with strong evidence (1):
- BMP8A (bone morphogenetic protein 8a): Luciferase reporter assay, Western blotting, Immunohistochemistry (IHC), qRT-PCR; PMID 33579314

Weak evidence from HITS-CLIP, PMID 19536157 (1):
- CAMK2N2 (calcium/calmodulin dependent protein kinase II inhibitor 2)

Weak evidence from HITS-CLIP, PMID 21572407 (1):
- VEGFA (vascular endothelial growth factor A)

Weak evidence from HITS-CLIP, PMID 23313552 (1):
- RUNX1 (RUNX family transcription factor 1)

Weak evidence from HITS-CLIP, PMID 23824327 (8):
- BPNT1 (3'(2'), 5'-bisphosphate nucleotidase 1)
- DUSP22 (dual specificity phosphatase 22)
- FANCA (FA complementation group A)
- H2AC12 (H2A clustered histone 12)
- LRRC27 (leucine rich repeat containing 27)
- MIPOL1 (mirror-image polydactyly 1)
- RAB9A (RAB9A, member RAS oncogene family)
- UGT8 (UDP glycosyltransferase 8)

Weak evidence from HITS-CLIP, PMID 28735896 (1):
- PPAN-P2RY11 (PPAN-P2RY11 readthrough)

Weak evidence from PAR-CLIP, PMID 20371350 (2):
- SACK1C (scaffolding CK1 anchoring protein C)
- RAB22A (RAB22A, member RAS oncogene family)

Weak evidence from PAR-CLIP, PMID 23446348 (1):
PRPS1L1

Weak evidence from PAR-CLIP, PMID 23592263 (10):
ATP13A4 C10orf71 CCNF CCNY LHFPL3 NF2 NPY4R SDF4 TPM3 ZNF490

Weak evidence from PAR-CLIP, PMID 24398324 (2):
- SH2B1 (SH2B adaptor protein 1)
- APPBP2 (amyloid beta precursor protein binding protein 2)

Weak evidence from PAR-CLIP, PMID 26701625 (8):
- C8orf82 (chromosome 8 open reading frame 82)
- CASTOR2 (cytosolic arginine sensor for mTORC1 subunit 2)
- CD226 (CD226 molecule)
- CTTN (cortactin)
- FBXL18 (F-box and leucine rich repeat protein 18)
- IRX5 (iroquois homeobox 5)
- MTPAP (mitochondrial poly(A) polymerase)
- NAB2 (NGFI-A binding protein 2)

Weak evidence from PAR-CLIP, PMID 27292025 (7):
TBC1D24, PRPS1, ATP1B4, SP140L, TMEM33, CBARP, DSN1

microRNA: hsa-miR-4497
